EC 2.7.13.3: histidine kinase (BRENDA) (part 7 of 16)

Protein in Pseudomonas aeruginosa: kinB (O34206) [Ma 1997]; phoR (P23621) [Anba 1990]; phoR (P23621), pfeS (Q04804) [Stover 2000]; pilS (P33639) [Hobbs 1993, Oshima 1996]; pfeS (Q04804) [Dean 1993]; studied in [Boyd 2000, Prost 2008]; bphP (Q9HWR3) [Yang 2008]; strain ATCC 27853 [Mueller-Premru 2009]; gacS (G3XD98), ladS (Q9HX42) [Chambonnier 2016]; PA2824 (Q9I019) [Xu 2016]; PA2524 (Q9I0V9) [Wang 2017]; gacS (G3XD98) [Ali-Ahmad 2017]
Natural substrates and products in Pseudomonas aeruginosa: PilS/PilR is a two-component transcriptional regulatory system controlling expression of type 4 fimbriae in Pseudomonas aeruginosa. PilS is a sensor protein which when stimulated by the appropriate environmental signals activates PilR through kinase activity. PilR then activates transcription of pilA, probably by interacting with RNA polymerase containing RpoN [Hobbs 1993]; additional information; comment, then products: the two-component regulatory system PfeR/PfeS is involved in the expression of the ferric enterobactin receptor PfeA (not stated) [Dean 1993]; deletion of PilS results in a non-pilated phenotype [Boyd 2000]; signal transduction mechanism in the bacteriophytochrome, overview [Yang 2008]; ATP + protein L-histidine -> ADP + protein N-phospho-L-histidine [Chambonnier 2016]; A two-component system comprises a histidine kinase protein or sensor mostly inserted into the inner membrane and a cognate partner known as the response regulator. The stimulus by the periplasmic or cytoplasmic detection domain of the histidine kinase protein triggers autophosphorylation on a conserved histidine residue of the transmitter domain H1. The phosphoryl group is then transferred on a conserved aspartate residue present in the receiver or D domain of the cognate response regulator. In Pseudomonas aeruginosa, the histidine kinase requires additional domains such as a receiver domain (D1) fused to the histidine kinase. Two-component system mechanism, overview [Chambonnier 2016]; a two-component system comprises a histidine kinase protein or sensor mostly inserted into the inner membrane and a cognate partner known as the response regulator. The stimulus by the periplasmic or cytoplasmic detection domain of the histidine kinase protein triggers autophosphorylation on a conserved histidine residue of the transmitter domain H1. The phosphoryl group is then transferred on a conserved aspartate residue present in the receiver or D domain of the cognate response regulator. In Pseudomonas aeruginosa, the histidine kinase requires additional domains such as a receiver domain (D1) fused to the histidine kinase. Two-component system mechanism, overview. GacS is an unorthodox histidine kinase with H1/D1/H2 domains. GacA is an response regulator functioning as a transcriptional regulator, which positively and exclusively controls the expression of two unique target genes encoding two small noncoding RNAs, RsmY and RsmZ [Chambonnier 2016]
Substrates and products in Pseudomonas aeruginosa: protein + ATP -> ? (autophosphorylation) [Ma 1997]; the two-component regulatory system PfeR/PfeS is involved in the expression of the ferric enterobactin receptor PfeA; products: (not stated) [Dean 1993]; structure-function relationship: the bacteriophytochrome possesses a histidine kinase domain and undergoes conformational changes during photoconversion, local structural changes originating in the photosensory domain modulate interactions between long, crossdomain signaling helices at the dimer interface and are transmitted to the spatially distant effector domain, thereby regulating its histidine kinase activity, overview [Yang 2008]; ATP + PhoN protein L-histidine -> ADP + PhoN protein N-phospho-L-histidine [Prost 2008]; in vitro transphosphorylation of GacS H2 domain by LadS histidine kinase. The enzyme performs autophosphorylation using ATP [Chambonnier 2016]
Cofactors in Pseudomonas aeruginosa: ATP [Prost 2008, Chambonnier 2016]
Metals and ions in Pseudomonas aeruginosa: Mg2+ (required) [Chambonnier 2016]; wild-type is not inducible by Co2+ [Wang 2017]; Zn2+ (the sensor domain of CzcS senses the Zn(II) stimulus at micromole level in a tetrahedral geometry through its symmetry-related residues His55 and Asp60 on the dimer interface) [Wang 2017]
Inhibitors (-) in Pseudomonas aeruginosa: (4-[2-[4-(4-cyanobenzyl)-3-oxo-3,4-dihydro-2H-1,4-benzoxazin-2-yl]ethoxy]phenyl)methanaminium chloride [Mueller-Premru 2009]; 2-(4-[2-[4-(4-chlorobenzyl)-3-oxo-3,4-dihydro-2H-1,4-benzoxazin-2-yl]ethoxy]phenyl)ethanaminium chloride [Mueller-Premru 2009]; 2-(4-[2-[4-(4-cyanobenzyl)-3-oxo-3,4-dihydro-2H-1,4-benzoxazin-2-yl]ethoxy]phenyl)ethanaminium chloride [Mueller-Premru 2009]; Ca2+ [Prost 2008]; Mg2+ (PhoQ is strongly repressed in divalent cation-replete medium at 10 mM Mg2+) [Prost 2008]
Function in Pseudomonas aeruginosa: evolution (while the GacS/GacA two-component system is widely distributed throughout the bacterial kingdom, the molecular switch formed by the hybrid LadS, PA1611 and RetS histifine kinases is unique to the Pseudomonas species, though it can function in very different ways in phylogenetically related Pseudomonas species) [Chambonnier 2016]; malfunction (gacS or gacA mutations are epistasic to ladS mutation) [Chambonnier 2016]; physiological function (in response to environmental changes, Pseudomonas aeruginosa is able to switch from a planktonic (free swimming) to a sessile (biofilm) lifestyle. The two-component system GacS/GacA activates the production of two small non-coding RNAs, RsmY and RsmZ, but four histidine kinases, RetS, GacS, LadS and PA1611, are instrumental in this process. RetS hybrid histidine kinase blocks GacS unorthodox histidine kinase autophosphorylation through the formation of a heterodimer. PA1611 hybrid histidine kinase, which is structurally related to GacS, interacts with RetS in Pseudomonas aeruginosa in a very similar manner to GacS. LadS hybrid histidine kinase phenotypically antagonizes the function of RetS by a mechanism that has never been investigated. The four sensors are found in most Pseudomonas species but their characteristics and mode of signaling may differ from one species to another. In Pseudomonas aeruginosa, LadS controls both rsmY and rsmZ gene expression and this regulation occurs through the GacS/GacA two-component system. In contrast to RetS, LadS signals through GacS/GacA without forming heterodimers, either with GacS or with RetS. Enzyme LadS is involved in a genuine phospho relay, which requires both transmitter and receiver LadS domains. LadS signaling ultimately requires the alternative histidine-phosphotransfer domain of GacS. LadS histidine kinase forms, with the GacS/GacA two-component system, a multicomponent signal transduction system with an original phosphorelay cascade, i.e. H1LadS -> D1LadS -> H2GacS -> D2GacA. This highlights an original strategy in which a unique output, i.e. the modulation of sRNA levels, is controlled by a complex multi-sensing network to fine-tune an adapted biofilm and virulence response. H1 and D1 domain involvement of the LadS hybrid histidine kinase in the LadS signaling pathway, and involvement of the H2 domain of the GacS unorthodox histidine kinase in the LadS signaling pathway, overview) [Chambonnier 2016]; physiological function (in response to environmental changes, Pseudomonas aeruginosa is able to switch from a planktonic (free swimming) to a sessile (biofilm) lifestyle. The two-component system GacS/GacA activates the production of two small non-coding RNAs, RsmY and RsmZ, but four histidine kinases, RetS, GacS, LadS and PA1611, are instrumental in this process. RetS hybrid histidine kinase blocks GacS unorthodox histidine kinase autophosphorylation through the formation of a heterodimer. PA1611 hybrid histidine kinase, which is structurally related to GacS, interacts with RetS in Pseudomonas aeruginosa in a very similar manner to GacS. LadS hybrid histidine kinase phenotypically antagonizes the function of RetS. The four sensors are found in most Pseudomonas species but their characteristics and mode of signaling may differ from one species to another. In Pseudomonas aeruginosa, LadS controls both rsmY and rsmZ gene expression and this regulation occurs through the GacS/GacA two-component system. In contrast to RetS, LadS signals through GacS/GacA without forming heterodimers, either with GacS or with RetS. Enzyme LadS is involved in a genuine phospho relay, which requires both transmitter and receiver LadS domains. LadS signaling ultimately requires the alternative histidine-phosphotransfer domain of GacS. LadS histidine kinase forms, with the GacS/GacA two-component system, a multicomponent signal transduction system with an original phosphorelay cascade, i.e. H1LadS -> D1LadS -> H2GacS -> D2GacA. This highlights an original strategy in which a unique output, i.e. the modulation of sRNA levels, is controlled by a complex multi-sensing network to fine-tune an adapted biofilm and virulence response. In vitro transphosphorylation of GacS H2 domain by LadS histidine kinase, involvement of the H2 domain of the GacS unorthodox histidine kinase in the LadS signaling pathway) [Chambonnier 2016]
Function in Pseudomonas aeruginosa: physiological function (free-standing PilZ protein PA2799 interacts directly with the histidine kinase SagS. PA2799 binds directly to the phosphoreceiver domain of SagS, and the SagS-HapZ interaction is further enhanced at elevated c-di-GMP concentration. Binding of HapZ to SagS inhibits the phosphotransfer between SagS and the downstream protein HptB in a c-di-GMP-dependent manner. HapZ impacts surface attachment and biofilm formation most likely by regulating the expression of a large number of genes) [Xu 2016]; physiological function (a GacS mutant devoid of the periplasmic detector domain is severely defective in biofilm formation accompanied by concomitant changes in the expression of small RNAs RsmY/Z that control activation of GacA-regulated genes. Point mutations in a putative ligand binding pocket lined by positively-charged residues originating primarily from the major loop impair biofilm formation) [Ali-Ahmad 2017]
Expression in Pseudomonas aeruginosa: up-regulated (PhoQ is activated by acidic pH (pH 5.5)) [Prost 2008]
Localisation in Pseudomonas aeruginosa: membrane (NH2-terminal periplasmic domain) [Ma 1997]; cytoplasmic membrane [Dean 1993]; inner membrane (bound, PilS is retained to the poles of Pseudomonas aeruginosa) [Boyd 2000]; membrane [Prost 2008, Ali-Ahmad 2017]; inner membrane [Chambonnier 2016]
Post-translational modification in Pseudomonas aeruginosa: phosphoprotein (autophosphorylation) [Ma 1997]; phosphoprotein (in the presence of [gamma-32P]ATP, the purified COOH-terminal KinB protein undergoes progressive autophosphorylation in vitro. Substitutions of the residues conserved among histidine protein kinases abolishes KinB autophosphorylation) [Ma 1997]; in vitro transphosphorylation of GacS H2 domain by LadS histidine kinase [Chambonnier 2016]
Variants in Pseudomonas aeruginosa: Q188L (site-directed mutagenesis, crystal structure determination and analysis) [Yang 2008]; A143G (the mutant still has some divalent cation-mediated repression and therefore likely has some ability to bind cations) [Prost 2008]; D110A (the mutant exhibits strong de-repression in medium containing 10 mM Mg2+, and activity is approximately the same regardless of the cation content in the growth medium) [Prost 2008]; D131A (the mutant exhibits strong de-repression in medium containing 10 mM Mg2+, and activity is approximately the same regardless of the cation content in the growth medium) [Prost 2008]; D131A (the purified mutant enzyme shows no fluorescence change well into the mM range of Mg2+, suggesting that this mutation renders the protein incapable of binding Mg2+) [Prost 2008]; E115A (the mutant still has some divalent cation-mediated repression and therefore likely has some ability to bind cations) [Prost 2008]; E133A (the mutant exhibits strong de-repression in medium containing 10 mM Mg2+, and activity is approximately the same regardless of the cation content in the growth medium) [Prost 2008]; E77A (the mutant still has some divalent cation-mediated repression and therefore likely has some ability to bind cations) [Prost 2008]; G139A (the mutant still has some divalent cation-mediated repression and therefore likely has some ability to bind cations) [Prost 2008]; L137A (the mutant exhibits strong de-repression in medium containing 10 mM Mg2+, and activity is approximately the same regardless of the cation content in the growth medium) [Prost 2008]; L158A (the mutant exhibits strong de-repression in medium containing 10 mM Mg2+, and activity is approximately the same regardless of the cation content in the growth medium) [Prost 2008]; S145A (the mutant exhibits strong de-repression in medium containing 10 mM Mg2+, and activity is approximately the same regardless of the cation content in the growth medium) [Prost 2008]; construction of diverse point, truncation, and deletion mutants of enzyme GacS, and generation of diverse two-hybrid constructs of enzyme GacS domains [Chambonnier 2016]; construction of diverse point, truncation, and deletion mutants of enzyme LadS, and generation of diverse two-hybrid constructs of enzyme LadS domains [Chambonnier 2016]; D60C (contrary to wild-type, mutant strain displays Co(II)-inducible resistance to antibiotic meropenem) [Wang 2017]; H55A (mutant loses its intrinsic resistance to Zn(II) and meropenem due to the destruction of Zn(II) binding site) [Wang 2017]
Variants in Pseudomonas aeruginosa: L38C/H55A (mutation L38C restores the lost responsiveness of mutation H55A to Zn(II) stimulus) [Wang 2017]; H124A (no change in overall periplasmic domain fold, mutant shows an altered biofilm morphology compared to the wild-type strain) [Ali-Ahmad 2017]; H133A (no change in overall periplasmic domain fold, mutant abolishes biofilm formation) [Ali-Ahmad 2017]; H97A (mutant abolishes biofilm formation) [Ali-Ahmad 2017]; R94A (mutant strain shows biofilm morphology similar to wild-type) [Ali-Ahmad 2017]; R94A/H97A (no change in overall periplasmic domain fold) [Ali-Ahmad 2017]; W150A (variant is misfolded) [Ali-Ahmad 2017]
Subunits in Pseudomonas aeruginosa: x * 66000 [Ma 1997]; x * 50597, calculation from nucleotide sequence [Dean 1993]; dimer (dimeric PaBphP-PCD structure with PAS, GAF, and PHY domains, interdomain and histidine kinase domain, domain structure, overview) [Yang 2008]; modeling of the full-length bacteriophytochrome structure, including its output histidine kinase domain, structure-function relationship, overview [Yang 2008]
Molecular weight in Pseudomonas aeruginosa: 66000 Da (x * 66000) [Ma 1997]; 50597 x * 50597, calculation from nucleotide sequence [Dean 1993]
pH optimum in Pseudomonas aeruginosa: 7.6 (assay at) [Chambonnier 2016]
Temperature optimum in Pseudomonas aeruginosa: 22 °C (assay at room temperature) [Chambonnier 2016]
Crystal structure in Pseudomonas aeruginosa: wild-type and mutant bacteriophytochrome with an intact, fully photoactive photosensory core domain in its darkadapted Pfr state, X-ray diffraction structure determination and analysis at 2.9 A resolution, molecular replacement [Yang 2008]; crystal structure of the CzcS sensor domain in complex with Zn(II) at 1.7 A resolution. The sensor domain is an alpha/beta-fold and senses the Zn(II) stimulus at micromole level in a tetrahedral geometry through its symmetry-related residues His55 and Asp60 on the dimer interface. The sensor domain interacts with the effector with the N-terminal alpha-helices rather than the conserved beta-sheets pocket. The dimerization of the N-terminal H1 and H1' alpha-helices is of primary importance for the activity of histidine kinase activity [Wang 2017]; NMR solution structure, the GacS periplasmic domain displays a distinct PDC/PAS alpha/beta fold characterized by a three-stranded beta-sheet flanked by alpha-helices and an atypical major loop [Ali-Ahmad 2017]
Cloning in Pseudomonas aeruginosa: recombinant expression of C-terminally His-tagged forms of enzyme domains GacSD1, GacSH1D1, GacSH2, and GacSH2H->Q in Escherichia coli strain BTH101, expression of N-terminally FLAG or Strep tagged enzyme fragment constructs [Chambonnier 2016]; recombinant expression of C-terminally His-tagged forms of enzyme domains LadSH1D1, LadSH1D1D->A, and LadSD1 in Escherichia coli strain BTH101, expression of N-terminally FLAG or Strep tagged enzyme fragment constructs [Chambonnier 2016]; expression in Escherichia coli [Xu 2016]
Purification in Pseudomonas aeruginosa: a KinB derivative containing the COOH terminus of KinB [Ma 1997]; recombinant C-terminally His-tagged forms of enzyme domains GacSD1, GacSH1D1, GacSH2, and GacSH2H->Q from Escherichia coli strain BTH101 by nickel affinity chromatography [Chambonnier 2016]; recombinant C-terminally His-tagged forms of enzyme domains LadSH1D1, LadSH1D1D->A, and LadSD1 from Escherichia coli strain BTH101 by nickel affinity chromatography [Chambonnier 2016]
Names used in Pseudomonas aeruginosa: alginate biosynthesis sensor protein KINB [Ma 1997]; histidine protein kinase KinB [Ma 1997]; phosphate regulon sensor protein phoR [Anba 1990, Stover 2000]; sensor protein pfeS [Stover 2000, Dean 1993]; subtilin biosynthesis sensor protein spaK [Hobbs 1993, Oshima 1996]; histidine kinase PilS [Boyd 2000]; bacteriophytochrome [Yang 2008]; PaBphP-PCD [Yang 2008]; PhoQ [Prost 2008]; sensor histidine kinase [Prost 2008]; GacS [Chambonnier 2016, Ali-Ahmad 2017]; LadS [Chambonnier 2016]; PA0928 [Chambonnier 2016]; PA3974 [Chambonnier 2016]; PA2824 [Xu 2016]; SagS [Xu 2016]; CzcS [Wang 2017]; PA2524 [Wang 2017]; sensor protein czcS [Wang 2017]

Protein in Salmonella enterica subsp. enterica serovar Typhimurium: glnL (P0A2D9) [Deng 2003]; envZ (P08982) [Liljestrom 1988]; cheA (P09384) [Stock 1988]; uhpB (P27668) [Island 1992]; phoQ (P0DM80) [Cano 2001, Miller 1989]; basS (P36557) [Roland 1993]; pgtB (P37433) [Jiang 1988, Yang 1988]; zraS (P37461) [Chopra 1991]; barA (Q9L9E4) [Altier 2000]; glnL (P0A2D9), cpxA (Q8XG60) [Parkhill 2001b]; envZ (P08982), cheA (P09384), glnL (P0A2D9), phoQ (P0DM80), uhpB (P27668), basS (P36557), pgtB (P37433), zraS (P37461), rcsC (P58662), cpxA (Q8XG60), creC (Q8ZJU5), dcuS (Q8ZKD8), torS (Q8ZKZ3), arcB (Q8ZLR5), qseC (Q8ZLZ9), tctE (Q8ZMM5), narQ (Q8ZN78), narX (Q8ZP35), rstB (Q8ZPL6), ssrA (Q8ZPP5), ttrS (Q8ZPP6), copS (Q8ZQ54), kdpD (Q8ZQW4), STM0561 (Q8ZR59), phoR (Q8ZRE1), barA (Q9L9E4) [McClelland 2001]; studied in [Prost 2008]
Natural substrates and products in Salmonella enterica subsp. enterica serovar Typhimurium: enzyme is required for the proper expression of the outer membrane proteins OmpC and OmpF [Liljestrom 1988]; during bacterial chemotaxis, the binding of stimulatory ligands to chemoreceptors at the cell periphery leads to a response at the flagellar motor. Three proteins appear to be required for receptor-mediated control of swimming behavior, the products of the cheA, cheW, and cheY genes [Stock 1988]; UhpB and perhaps UhpC play both positive and negative roles in the control of uhpT transcription [Island 1992]; the PhoP-PhoQ system exerts a master regulatory function for preventing bacterial overgrowth within fibroblasts [Cano 2001]; the two-component regulatory system phoP/phoQ controls Salmonella typhimurium virulence [Miller 1989]; PgtB and PgtC polypeptides modulate PgtA activity [Jiang 1988]; enzyme is involved in the regulation of expression of phosphoglycerate transport in Salmonella typhimurium. pgtB and pgtC genes are involved in the induction of the pgtP expression by modulating derepressor activity [Yang 1988]
Substrates and products in Salmonella enterica subsp. enterica serovar Typhimurium: ATP + PhoN protein L-histidine -> ADP + PhoN protein N-phospho-L-histidine [Prost 2008]
Cofactors in Salmonella enterica subsp. enterica serovar Typhimurium: ATP [Prost 2008]
Inhibitors (-) in Salmonella enterica subsp. enterica serovar Typhimurium: Ca2+ [Prost 2008]; Mg2+ (PhoQ is strongly repressed in divalent cation-replete medium at 10 mM Mg2+) [Prost 2008]
Expression in Salmonella enterica subsp. enterica serovar Typhimurium: up-regulated (PhoQ is activated by acidic pH (pH 5.5)) [Prost 2008]
Localisation in Salmonella enterica subsp. enterica serovar Typhimurium: membrane (EnvZ contained two hydrophobic stretches typical of transmembrane regions) [Liljestrom 1988]; cytoplasm [Stock 1988]; membrane (associated with) [Yang 1988]; membrane [Prost 2008]
Variants in Salmonella enterica subsp. enterica serovar Typhimurium: A143G (the mutant still has some divalent cation-mediated repression and therefore likely have some ability to bind cations) [Prost 2008]; D110A (the mutant exhibits strong de-repression in medium containing 10 mM Mg2+, and activity is approximately the same regardless of the cation content in the growth medium) [Prost 2008]; D131A (the mutant exhibits strong de-repression in medium containing 10 mM Mg2+, and activity is approximately the same regardless of the cation content in the growth medium) [Prost 2008]; D131A (the purified mutant enzyme shows no fluorescence change well into the mM range of Mg2+, suggesting that this mutation renders the protein incapable of binding Mg2+) [Prost 2008]; E115A (the mutant still has some divalent cation-mediated repression and therefore likely have some ability to bind cations) [Prost 2008]; E133A (the mutant exhibits strong de-repression in medium containing 10 mM Mg2+, and activity is approximately the same regardless of the cation content in the growth medium) [Prost 2008]; E77A (the mutant still has some divalent cation-mediated repression and therefore likely have some ability to bind cations) [Prost 2008]; G139A (the mutant still has some divalent cation-mediated repression and therefore likely have some ability to bind cations) [Prost 2008]; L137A (the mutant exhibits strong de-repression in medium containing 10 mM Mg2+, and activity is approximately the same regardless of the cation content in the growth medium) [Prost 2008]; L158A (the mutant exhibits strong de-repression in medium containing 10 mM Mg2+, and activity is approximately the same regardless of the cation content in the growth medium) [Prost 2008]; S145A (the mutant exhibits strong de-repression in medium containing 10 mM Mg2+, and activity is approximately the same regardless of the cation content in the growth medium) [Prost 2008]
Subunits in Salmonella enterica subsp. enterica serovar Typhimurium: x * 73000 [Stock 1988]
Molecular weight in Salmonella enterica subsp. enterica serovar Typhimurium: 73000 Da (x * 73000) [Stock 1988]
Names used in Salmonella enterica subsp. enterica serovar Typhimurium: nitrogen regulation protein NR(II) [Deng 2003, McClelland 2001]; osmolarity sensor protein envZ [Liljestrom 1988, McClelland 2001]; chemotaxis protein cheA [Stock 1988, McClelland 2001]; sensor protein uhpB [Island 1992]; virulence sensor protein phoQ [Cano 2001, Miller 1989, McClelland 2001]; sensor protein basS/pmrB [Roland 1993, McClelland 2001]; phosphoglycerate transport system sensor protein pgtB [Jiang 1988, Yang 1988, McClelland 2001]; sensor protein zraS [Chopra 1991, McClelland 2001]; BarA sensor kinase (sensory histidine kinase) [Altier 2000, McClelland 2001]; sensory kinase in two-component regulatory system with CpxR, senses misfolded proteins in bacterial envelope [Parkhill 2001b, McClelland 2001]; copper resistance, histidine kinase [McClelland 2001]; high-affinity potassium transport system [McClelland 2001]; secretion system regulator:sensor component [McClelland 2001]; sensor protein [McClelland 2001]; sensor protein qseC [McClelland 2001]; sensor protein rcsC (capsular synthesis regulator) [McClelland 2001]; sensory histidine kinase in two-component regulatory system with ArcA [McClelland 2001]; sensory histidine kinase in two-component regulatory system with DcuR, senses fumarate/C4-dicarboxylate [McClelland 2001]; sensory histidine kinase in two-component regulatory system with NarP [McClelland 2001]; sensory kinase (alternative) in two-component regulatory system with CreB (or alternatively PhoB), senses catabolite repression [McClelland 2001]; sensory kinase in multi-component regulatory system with TorR [McClelland 2001]; sensory kinase in two-component regulatory system with PhoB, regulates pho regulon [McClelland 2001]; sensory kinase in two-component regulatory system wtih KdpE, regulates kdp operon [McClelland 2001]; tetrathionate reductase complex: sensory transduction histidine kinase [McClelland 2001]; tricarboxylic transport: regulatory protein [McClelland 2001]; PhoQ [Prost 2008]; sensor histidine kinase [Prost 2008]

References:
[Deng 2003] Deng, W.; Liou, S.R.; Plunkett, G.; Mayhew, G.F.; Rose, D.J.; Burland, V.; Kodoyianni, V.; Schwartz, D.C.; Blattner, F.R. Comparative genomics of Salmonella enterica serovar typhi strains Ty2 and CT18 (2003), J. Bacteriol., 185, 2330-2337.
[Ma 1997] Ma, S.; Wozniak, D.J.; Ohman, D.E. Identification of the histidine protein kinase KinB in Pseudomonas aeruginosa and its phosphorylation of the alginate regulator algB (1997), J. Biol. Chem., 272, 17952-17960.
[Liljestrom 1988] Liljestrom, P.; Laamanen, I.; Palva, E.T. Structure and expression of the ompB operon, the regulatory locus for the outer membrane porin regulon in Salmonella typhimurium LT-2 (1988), J. Mol. Biol., 201, 663-673.
[Stock 1988] Stock, A.; Chen, T.; Welsh, D.; Stock, J. CheA protein, a central regulator of bacterial chemotaxis, belongs to a family of proteins that control gene expression in response to changing environmental conditions (1988), Proc. Natl. Acad. Sci. USA, 85, 1403-1407.
[Island 1992] Island, M.D.; Wei, B.Y.; Kadner, R.J. Structure and function of the uhp genes for the sugar phosphate transport system in Escherichia coli and Salmonella typhimurium (1992), J. Bacteriol., 174, 2754-2762.
[Cano 2001] Cano, D.A.; Martinez-Moya, M.; Pucciarelli, M.G.; Groisman, E.A.; Casadesus, J.; Garcia-Del Portillo, F. Salmonella enterica serovar Typhimurium response involved in attenuation of pathogen intracellular proliferation (2001), Infect. Immun., 69, 6463-6474.
[Miller 1989] Miller, S.I.; Kukral, A.M.; Mekalanos, J.J. A two-component regulatory system (phoP phoQ) controls Salmonella typhimurium virulence (1989), Proc. Natl. Acad. Sci. USA, 86, 5054-5058.
[Anba 1990] Anba, J.; Bidaud, M.; Vasil, M.L.; Lazdunski, A. Nucleotide sequence of the Pseudomonas aeruginosa phoB gene, the regulatory gene for the phosphate regulon (1990), J. Bacteriol., 172, 4685-4689.
[Stover 2000] Stover, C.K.; Pham, X.Q.; Erwin, A.L.; et al. Complete genome sequence of Pseudomonas aeruginosa PA01, an opportunistic pathogen (2000), Nature, 406, 959-964.
[Hobbs 1993] Hobbs, M.; Collie, E.S.; Free, P.D.; Livingston, S.P.; Mattick, J.S. PilS and PilR, a two-component transcriptional regulatory system controlling expression of type 4 fimbriae in Pseudomonas aeruginosa (1993), Mol. Microbiol., 7, 669-682.
[Roland 1993] Roland, K.L.; Martin, L.E.; Esther, C.R.; Spitznagel, J.K. Spontaneous pmrA mutants of Salmonella typhimurium LT2 define a new two-component regulatory system with a possible role in virulence (1993), J. Bacteriol., 175, 4154-4164.
[Jiang 1988] Jiang, S.Q.; Yu, G.Q.; Li, Z.G.; Hong, J.S. Genetic evidence for modulation of the activator by two regulatory proteins involved in the exogenous induction of phosphoglycerate transport in Salmonella typhimurium (1988), J. Bacteriol., 170, 4304-4308.
[Yang 1988] Yang, Y.L.; Goldrick, D.; Hong, J.S. Identification of the products and nucleotide sequences of two regulatory genes involved in the exogenous induction of phosphoglycerate transport in Salmonella typhimurium (1988), J. Bacteriol., 170, 4299-4303.
[Chopra 1991] Chopra, A.K.; Peterson, J.W.; Prasad, R. Cloning and sequence analysis of hydrogenase regulatory genes (hydHG) from Salmonella typhimurium (1991), Biochim. Biophys. Acta, 1129, 115-118.
[Dean 1993] Dean, C.R.; Poole, K. Expression of the ferric enterobactin receptor (PfeA) of Pseudomonas aeruginosa: involvement of a two-component regulatory system (1993), Mol. Microbiol., 8, 1095-1103.
[Altier 2000] Altier, C.; Suyemoto, M.; Ruiz, A.I.; Burnham, K.D.; Maurer, R. Characterization of two novel regulatory genes affecting Salmonella invasion gene expression (2000), Mol. Microbiol., 35, 635-646.
[Parkhill 2001b] Parkhill, J.; Dougan, G.; James, K.D.; Thomson, N.R.; Pickard, D.; Wain, J.; et al. Complete genome sequence of a multiple drug resistant Salmonella enterica serovar Typhi CT18 (2001), Nature, 413, 848-852.
[McClelland 2001] McClelland, M.; Sanderson, K.E.; Spieth, J.; Clifton, S.W.; Latreille, P.; et al. Complete genome sequence of Salmonella enterica serovar typhimurium LT2 (2001), Nature, 413, 852-856.
[Oshima 1996] Oshima, T.; Aiba, H.; Baba, T.; Fujita, K.; Hayashi, K.; Honjo, A.; et al. A 718-kb DNA sequence of the Escherichia coli K-12 genome corresponding to the 12.7-28.0 min region on the linkage map (1996), DNA Res., 3, 137-155.
[Boyd 2000] Boyd, J.M. Localization of the histidine kinase PilS to the poles of Pseudomonas aeruginosa and identification of a localization domain (2000), Mol. Microbiol., 36, 153-162.
[Yang 2008] Yang, X.; Kuk, J.; Moffat, K. Crystal structure of Pseudomonas aeruginosa bacteriophytochrome: photoconversion and signal transduction (2008), Proc. Natl. Acad. Sci. USA, 105, 14715-14720.
[Mueller-Premru 2009] Mueller-Premru, M.; Zidar, N.; Spik, V.C.; Krope, A.; Kikelj, D. Benzoxazine series of histidine kinase inhibitors as potential antimicrobial agents with activity against enterococci (2009), Chemotherapy, 55, 414-417.
[Prost 2008] Prost, L.R.; Daley, M.E.; Bader, M.W.; Klevit, R.E.; Miller, S.I. The PhoQ histidine kinases of Salmonella and Pseudomonas spp. are structurally and functionally different: evidence that pH and antimicrobial peptide sensing contribute to mammalian pathogenesis (2008), Mol. Microbiol., 69, 503-519.
[Chambonnier 2016] Chambonnier, G.; Roux, L.; Redelberger, D.; Fadel, F.; Filloux, A.; Sivaneson, M.; de Bentzmann, S.; Bordi, C. The hybrid histidine kinase LadS forms a multicomponent signal transduction system with the GacS/GacA two-component system in Pseudomonas aeruginosa (2016), PLoS Genet., 12, e1006032.
[Xu 2016] Xu, L.; Venkataramani, P.; Ding, Y.; Liu, Y.; Deng, Y.; Yong, G.L.; Xin, L.; Ye, R.; Zhang, L.; Yang, L.; Liang, Z.X. A cyclic di-GMP-binding adaptor protein interacts with histidine kinase to regulate two-component signaling (2016), J. Biol. Chem., 291, 16112-16123 .
[Wang 2017] Wang, D.; Chen, W.; Huang, S.; He, Y.; Liu, X.; Hu, Q.; Wei, T.; Sang, H.; Gan, J.; Chen, H. Structural basis of Zn(II) induced metal detoxification and antibiotic resistance by histidine kinase CzcS in Pseudomonas aeruginosa (2017), PLoS Pathog., 13, e1006533 .
[Ali-Ahmad 2017] Ali-Ahmad, A.; Fadel, F.; Sebban-Kreuzer, C.; Ba, M.; Pelissier, G.D.; Bornet, O.; Guerlesquin, F.; Bourne, Y.; Bordi, C.; Vincent, F. Structural and functional insights into the periplasmic detector domain of the GacS histidine kinase controlling biofilm formation in Pseudomonas aeruginosa (2017), Sci. Rep., 7, 11262 .